A KEGG ortholog group

Pathways
- EGFR tyrosine kinase inhibitor resistance (map01521)
- Antifolate resistance (map01523)
- Cytokine-cytokine receptor interaction (map04060)
- Viral protein interaction with cytokine and cytokine receptor (map04061)
- HIF-1 signaling pathway (map04066)
- FoxO signaling pathway (map04068)
- PI3K-Akt signaling pathway (map04151)
- Cellular senescence (map04218)
- Toll-like receptor signaling pathway (map04620)
- NOD-like receptor signaling pathway (map04621)
- Cytosolic DNA-sensing pathway (map04623)
- C-type lectin receptor signaling pathway (map04625)
- JAK-STAT signaling pathway (map04630)
- Hematopoietic cell lineage (map04640)
- IL-17 signaling pathway (map04657)
- Th17 cell differentiation (map04659)
- TNF signaling pathway (map04668)
- Intestinal immune network for IgA production (map04672)
- Insulin resistance (map04931)
- Non-alcoholic fatty liver disease (map04932)
- AGE-RAGE signaling pathway in diabetic complications (map04933)
- Alcoholic liver disease (map04936)
- Alzheimer disease (map05010)
- Prion disease (map05020)
- Pathways of neurodegeneration - multiple diseases (map05022)
- Pathogenic Escherichia coli infection (map05130)
- Salmonella infection (map05132)
- Pertussis (map05133)
- Legionellosis (map05134)
- Yersinia infection (map05135)
- Chagas disease (map05142)
- African trypanosomiasis (map05143)
- Malaria (map05144)
- Amoebiasis (map05146)
- Tuberculosis (map05152)
- Hepatitis B (map05161)
- Measles (map05162)
- Human cytomegalovirus infection (map05163)
- Influenza A (map05164)
- Human T-cell leukemia virus 1 infection (map05166)
- Kaposi sarcoma-associated herpesvirus infection (map05167)
- Herpes simplex virus 1 infection (map05168)
- Epstein-Barr virus infection (map05169)
- Coronavirus disease - COVID-19 (map05171)
- Pathways in cancer (map05200)
- Transcriptional misregulation in cancer (map05202)
- Inflammatory bowel disease (map05321)
- Rheumatoid arthritis (map05323)
- Graft-versus-host disease (map05332)
- Hypertrophic cardiomyopathy (map05410)
- Lipid and atherosclerosis (map05417)

Diseases
- Graft-versus-host disease (H00084)
- Crohn disease (H00286)
- Rheumatoid arthritis (H00630)
- Castleman disease (H01479)
- Juvenile idiopathic arthritis (H01672)

Functional classification
- KEGG Orthology (KO) > Brite Hierarchies > Protein families: signaling and cellular processes > Cytokines and neuropeptides
- Cytokines and neuropeptides > Cytokines > Interleukins

Name of this ortholog: interleukin 6
KEGG ortholog K05405
Symbol: IL6

Genes in model organisms
- Homo sapiens (human): IL6
- Mus musculus (house mouse): Il6
- Rattus norvegicus (rat): Il6
- Danio rerio (zebrafish): il6

Cross-references
- GO: 0005138

References
- Fonseca JE et al. Interleukin-6 as a key player in systemic inflammation and joint destruction. Autoimmun Rev 8:538-42 (2009) doi:10.1016/j.autrev.2009.01.012
- Yasukawa K et al. Structure and expression of human B cell stimulatory factor-2 (BSF-2/IL-6) gene. EMBO J 6:2939-45 (1987) PMID:3500852
